MNXR140336: reaction in the MetaNetX namespace

Reaction: an oxidized cytochrome cm552 (MNXM1136139) + a reduced cytochrome c554 (MNXM21508) = a reduced cytochrome cm552 (MNXM1136140) + an oxidized cytochrome c554 (MNXM97913)
Not balanced or not checked.

The same reaction in each source database:
- MetaCyc RXN-13572: a reduced cytochrome c554 + an oxidized cytochrome cm552 => an oxidized cytochrome c554 + a reduced cytochrome cm552
